Advances in the Structural and Physiological Functions of SHARPIN
Advances in the Structural and Physiological Functions of SHARPIN. Beiming Yu, et al. Front Immunol. 2022;13:858505. PMC9084887, F2

Difference between SHARPIN presence and absence in regulating the NF-κB signaling pathway and integrin activation. (A) Normal SHARPIN expression. SHARPIN is found to be expression in platelets, can respond associated with aIIbβ3, inhibit aIIbβ3 activation with aIIb, and can also participate in the formation of LUBAC, thereby promoting Met1 ubiquitination. Stimulation of platelets through receptors for TNFα, LPS, 1l-1β or CD40 activates LUBAC to add Met1 linear ubiquitin chains (yellow circles) to NEMO, provoking transautophosphorylation of IKKβ and phosphorylation of IκBα. In nucleated cells, Lys-48-ubiquitination (yellow circles) results in degradation of IκBα, which frees NF-κB for nuclear translocation. (B) Effects of SHARPIN knockdown. Reduction of SHARPIN levels associated with αIIb prime αIIbβ3 activation and fibrinogen binding. Reduction in SHARPIN levels also destabilize LUBAC. Only a selected number of factors of the TNFR1-associated signaling complex are depicted.

Possible Homo sapiens genes, matched automatically to the figure's text: CD40, TRAF2, SHARPIN, 100187907, MYD88
Possible Mus musculus genes, matched automatically to the figure's text: Cd40, Traf2, Sharpin, Myd88
